Compound: Mallotinic acid
KEGG compound C17521

Properties:
* Formula: C34H26O23
* Exact mass: 802.0865
* Mol weight: 802.55

Cross-references:
* CAS: 66369-82-2
* PubChem: 96023866
* ChEBI: 81154
* KNApSAcK: C00035172
* J-GLOBAL: J2.152.771H
